4 reactions in ModelSEED biochemistry, ordered through shared intermediates.

1. dTTP:alpha-D-glucose-1-phosphate thymidylyltransferase (rxn01675): H+ + Glucose-1-phosphate + TTP <=> PPi + dTDPglucose. EC 2.7.7.24; dG'0 0.2 +/- 0.0 kcal/mol (openTECR)
2. dTDPglucose 4,6-hydro-lyase (rxn01997): dTDPglucose => H2O + dTDP-4-oxo-6-deoxy-D-glucose. EC 4.2.1.46; dG'0 -9.4 +/- 0.8 kcal/mol (eQuilibrator)
3. unnamed reaction (rxn44834): dTDP-D-fucose <=> dTDP-D-beta-fucofuranose. EC 5.4.99.59; dG'0 1.6 +/- 0.2 kcal/mol (eQuilibrator)
4. unnamed reaction (rxn45914): dTDP-D-fucose + NAD-P-OR-NOP <=> H+ + dTDP-4-oxo-6-deoxy-D-glucose + NADH-P-OR-NOP

These steps belong to the MetaCyc pathway dTDP-D-β-fucofuranose biosynthesis.
Classes: dTDP-sugar Biosynthesis; Sugar Nucleotide Biosynthesis; Sugar Biosynthesis; Carbohydrate Biosynthesis
Contained in: superpathway of dTDP-glucose-derived O-antigen building blocks biosynthesis
Contains: dTDP-L-rhamnose biosynthesis